MNXR131805: carboxylesterase

Reaction: 4-Methylumbelliferyl laurate + H2O = H(+) + 4-methylumbelliferone + dodecanoate
Mass and charge balanced.
EC numbers: 3.1.1.1 (carboxylesterase)

The same reaction in each source database:
- SABIO-RK 13165: H2O + 4-Methylumbelliferyl laurate = Dodecanoate + 4-Methylumbelliferone
